PCB 180
Homo sapiens, Comparative Toxicogenomics Database, MeSH C410127

PCB 180 affects the expression of mRNA:
- ABL1, ACADS, ADIPOQ, ALDH8A1, APOA1, CCL7, CCR2, CDK2, CLOCK, CREB1, CSNK2A1, EP300, FOS, HDAC4, HSP90AB1, IL1A, IL1RN, MMP9, MRAS, MT1F, MXD1, NFIX, ORM1, PLCB1, PTGER1, SCG5, SERPINA1, SERPINA3, TNFSF14, UBE2E1 (PMID 21703328)
- CXCL8 (PMID 22326254)

PCB 180 results in decreased expression of mRNA:
- ACTN1, CSF1, DIAPH1, EGF, HGF, MET, MMP9, RAC1, RHOC, RND3 (PMID 26238599)
- MDM2 (PMID 21703328)

PCB 180 results in decreased phosphorylation of protein:
- MAPK1, MAPK3 (PMID 19751709)

PCB 180 results in increased expression of mRNA:
- NR1I2, NR1I3 (PMID 22664347)

PCB 180 metabolite results in increased expression of mRNA:
- CYP1A1 (PMID 26148434)

PCB 180 results in increased activity of protein:
- CYP1A2 (PMID 15743714)

PCB 180 metabolite results in increased phosphorylation of protein:
- H2AX (PMID 26148434)

PCB 180 results in increased expression of protein:
- TP53 (PMID 19751709)

PCB 180 binds to protein:
- TTR (PMID 21357386)

Interactions in context:
- PCB 180 inhibits the reaction [Dihydrotestosterone results in increased activity of AR protein] (PMID 21357386, 26022396)
- PCB 180 inhibits the reaction [Estradiol results in increased expression of BRCA1 mRNA] (PMID 12473173)
- PCB 180 inhibits the reaction [2,4,2',4'-tetrachlorobiphenyl binds to and results in increased activity of [GABRA1 protein binds to GABRB2 protein binds to GABRG2 protein]] (PMID 20819908)
- Acetylcysteine inhibits the reaction [PCB 180 metabolite results in increased phosphorylation of H2AX protein] (PMID 26148434)
- Estradiol promotes the reaction [PCB 180 metabolite results in increased phosphorylation of H2AX protein] (PMID 26148434)
- PCB 180 metabolite promotes the reaction [Benzo(a)pyrene results in increased phosphorylation of H2AX protein] (PMID 26148434)
- PCB 180 binds to and results in increased activity of NR1I2 protein (PMID 20024649)
- PCB 180 metabolite inhibits the reaction [Dexamethasone results in increased activity of NR3C1 protein] (PMID 21782008)
- PCB 180 inhibits the reaction [16 alpha-ethyl-21-hydroxy-19-nor-4-pregnene-3,20-dione results in increased activity of PGR protein] (PMID 26022396)
- [Industrial Waste results in increased abundance of PCB 180] which results in decreased expression of THRA mRNA (PMID 31454572)
- PCB 180 promotes the reaction [leptomycin B results in increased expression of TP53 protein] (PMID 19751709)
- PCB 180 affects the expression of and affects the secretion of TSHB protein (PMID 19750101)
- PCB 180 inhibits the reaction [Thyroxine binds to TTR protein] (PMID 21357386)

Effects on cell and tissue processes:
- PCB 180 results in decreased cell population proliferation, in Chondrocytes, Cell Line, Transformed (PMID 25659934)
- PCB 180 results in decreased cognition, in Brain (PMID 18288320)
- PCB 180 results in decreased developmental growth (PMID 21851983)
- PCB 180 affects hormone metabolic process, in Blood (PMID 17938741)
- PCB 180 affects hypermethylation of CpG island, in Leukocytes (PMID 25585924)
- PCB 180 affects interleukin-8 production (PMID 22326254)
- PCB 180 affects learning, in Brain (PMID 32521479)
- PCB 180 results in increased negative regulation of DNA-binding transcription factor activity, in Osteoblasts, Cell Line, Tumor (PMID 26022396)
- [PCB 180 results in increased negative regulation of DNA-binding transcription factor activity] which results in decreased susceptibility to Dihydrotestosterone, in Osteoblasts, Cell Line, Tumor (PMID 26022396)
- PCB 180 results in decreased neural crest cell migration, in Neural Stem Cells, Cell Line (PMID 26238599)
- PCB 180 results in increased production of molecular mediator of immune response, in Blood (PMID 18995849)
- PCB 180 results in decreased progesterone receptor signaling pathway, in Osteoblasts, Cell Line, Tumor (PMID 26022396)
- [PCB 180 results in decreased progesterone receptor signaling pathway] which results in decreased susceptibility to 16 alpha-ethyl-21-hydroxy-19-nor-4-pregnene-3,20-dione, in Osteoblasts, Cell Line, Tumor (PMID 26022396)
- [Polychlorinated Biphenyls results in increased abundance of PCB 180] which affects regulation of telomere maintenance, in Blood Cells (PMID 32300848)
- PCB 180 affects regulation of thyroid-stimulating hormone secretion, in Serum (PMID 19750101)
- PCB 180 affects thyroid hormone metabolic process, in Blood (PMID 16079076)
- PCB 180 affects thyroid hormone metabolic process, in Serum (PMID 19750101)
